Regulon: NrdR regulon
Species: Dorea formicigenerans ATCC 27755
Database: RegPrecise 3
Biological process: Deoxyribonucleotide biosynthesis
Effector: Deoxyribonucleotides
Regulator family: NrdR
Regulator locus tag: DORFOR_00231
Regulog: NrdR - Clostridia-3
Regulator type: Transcription factor
Regulation mode: repressor
Size: 1 genes in 1 operons
Method: comparative genomics reconstruction; positions are relative to the first gene's start codon

Regulated operons:
- nrdD. Sites: ACGCCATATTTTGTAG at -162 (score 4.2); ACACAATATCTTGTGA at -129 (score 5); ACACAAGATGTTGTGG at -64 (score 4.9). Genes: nrdD (DORFOR_02443): Ribonucleotide reductase of class III (anaerobic), large subunit (EC 1.17.4.2).
